Automatic matches of the figure's words to Homo sapiens gene names (unchecked): CTLA4, LCK, CDA, FYN, CD36, LAT, ITK, CRB2, APOM, DAO, CD28
Automatic matches of the figure's words to Mus musculus gene names (unchecked): Ctla4, Lck, Cda, Fyn, Cd36, Lat, Itk, Crb2, Apom, ras, Dao, Cd28

Caption: Bimodal genes that were switched "on" as a result of HIV infection in KEGG T-cell receptor signalling pathways. Bimodal genes marked with red are "on" in the KEGG T-cell receptor signaling pathway in HIV infection.
Paper: Expression profiles of switch-like genes accurately classify tissue and infectious disease phenotypes in model-based classification. Michael Gormley, et al. BMC Bioinformatics. 2008;9:486-486. PMC2620272, F4
Pathway figure: Bimodal genes that were switched "on" as a result of HIV infection in KEGG T-cell receptor signalling pathways
